(+)-menthofuran synthase
EC 1.14.14.143
Class: Oxidoreductases > Acting on paired donors, with incorporation or reduction of molecular oxygen > With reduced flavin or flavoprotein as one donor, and incorporation of one atom of oxygen into the other donor
Systematic name: (+)-pulegone,[reduced NADPH---hemoprotein reductase]:oxygen oxidoreductase (9-hydroxylating)
Also called: menthofuran synthase; (+)-pulegone 9-hydroxylase; (+)-MFS; cytochrome P450 menthofuran synthase

Reaction
(+)-pulegone + [reduced NADPH---hemoprotein reductase] + O2 = (+)-menthofuran + [oxidized NADPH---hemoprotein reductase] + H2O

Reactions in KEGG
Pulegone + [Reduced NADPH---hemoprotein reductase] + Oxygen <=> (+)-Menthofuran + [Oxidized NADPH---hemoprotein reductase] + 2 H2O (R08923)

Substrates
(+)-pulegone; [reduced NADPH---hemoprotein reductase]; O2

Products
(+)-menthofuran; [oxidized NADPH---hemoprotein reductase]; H2O

Pathways
Monoterpenoid biosynthesis (map00902)
Biosynthesis of secondary metabolites (map01110)

Comment
A cytochrome P-450 (heme-thiolate) protein. The conversion of substrate into product involves the hydroxylation of the syn-methyl (C9), intramolecular cyclization to the hemiketal and dehydration to the furan [1]. This is the second cytochrome P-450-mediated step of monoterpene metabolism in peppermint, with the other step being catalysed by EC 1.14.14.99, (S)-limonene 3-monooxygenase [1].

Orthologs
(+)-menthofuran synthase (K15093)

History
EC 1.14.14.143 created 2008 as EC 1.14.13.104, transferred 2018 to EC 1.14.14.143

References
Bertea CM et al. Demonstration that menthofuran synthase of mint (Mentha) is a cytochrome P450 monooxygenase: cloning, functional expression, and characterization of the responsible gene. Arch Biochem Biophys 390:279-86 (2001) PMID:11396930
Mahmoud SS and Croteau RB. Menthofuran regulates essential oil biosynthesis in peppermint by controlling a downstream monoterpene reductase. Proc Natl Acad Sci U S A 100:14481-6 (2003) PMID:14623962
